SERTAD4-AS1 (Homo sapiens): relations recorded in Comparative Toxicogenomics Database
Pathway Commons computed the links between genes from records about chemicals. Many just mean that two genes share a chemical or a treatment in the cited papers.

SERTAD4-AS1 has its expression controlled by PIK3CA [PMID 20453058].
SERTAD4-AS1 is affected by 17beta-estradiol [PMID 31614463]; aflatoxin B1 [PMID 27153756]; all-trans-retinoic acid [PMID 21934132]; aristolochic acid A [PMID 33212167]; benzo[a]pyrene [PMID 27901495]; caffeine [PMID 35688186]; cisplatin [PMID 27392435]; cyclosporin A [PMID 20106945]; nickel atom [PMID 25583101]; thapsigargin [PMID 29453283]; triclosan [PMID 30510588]; valproic acid [PMID 29154799].